MNXR192015: phosphatidylcholine phosphatidohydrolase

Reaction: Phosphatidate (MNXM1107826) + choline (MNXM90) = phosphatidylcholine(1+) (MNXM726687) + H2O (WATER)
Mass and charge balanced.
Compounds:
- Phosphatidate (MNXM1107826; keggC:C00416), C5H7O8P*2, charge 0, SMILES [*]C(=O)OCC(COP(=O)(O)O)OC([*])=O
- choline (MNXM90; chebi:15354), C5H14NO, charge 1, SMILES C[N+](C)(C)CCO
- phosphatidylcholine(1+) (MNXM726687; chebi:49183), C10H19NO8P*2, charge 1, SMILES [*]C(=O)OCC(COP(=O)(O)OCC[N+](C)(C)C)OC([*])=O
- H2O (WATER; mnx:WATER), H2O, charge 0, SMILES [H]O[H]
EC numbers: 3.1.4.4 (phospholipase D)

The same reaction in each source database:
- KEGG R01310 (phosphatidylcholine phosphatidohydrolase): Phosphatidylcholine + H2O <=> Phosphatidate + Choline
